TGS1 (SGD:S000006078)
GO-CAM causal activity model. Organism: Saccharomyces cerevisiae S288C.

Annotated activities:
- TGS1 has RNA methyltransferase activity [PMID 11983179]
- TGS1 acts in meiotic cell cycle [PMID 21398639]
- TGS1 acts in regulation of telomere maintenance via telomerase [PMID 18840651]
- TGS1 acts in tRNA processing [PMID 27348091]
- TGS1 acts in 7-methylguanosine cap hypermethylation [PMID 11983179]
- TGS1 acts in nucleologenesis [PMID 15340060]
- TGS1 acts in RNA methylation [PMID 11983179]
Other statements:
- TGS1 (located in nucleolus) [PMID 11983179]